# gibberellin 20-oxidase (GA20ox1, UniProt Q39110)

Organism: Arabidopsis thaliana
Cofactors: Fe2+, Ascorbic acid
EC: 1.14.11.-

## Function
Gibberellin 20-oxidase is an enzyme in the cytosol that catalyzes several reactions in gibberellin biosynthesis. It catalyzes the conversion of gibberellin A53 into gibberellin A44 open lactone, gibberellin A14 into gibberellin A37, gibberellin A12 into gibberellin A15, gibberellin A15 into gibberellin A24, gibberellin A24 into gibberellin A9, gibberellin A24 into gibberellin A25, and gibberellin A36 into gibberellin A4. It requires Fe2+ and L-ascorbate as cofactors.

## Reactions catalysed
Oxoglutaric acid + Oxygen + gibberellin A14 => Carbon dioxide + Succinic acid + Gibberellin A37
gibberellin A36 + Oxoglutaric acid + NADP + Oxygen => gibberellin A4 + Succinic acid + 2 Carbon dioxide + NADPH
Gibberellin A53 + Oxoglutaric acid + Oxygen => gibberellin A44 open lactone + Succinic acid + Carbon dioxide
Oxoglutaric acid + Gibberellin A12 + Oxygen => Carbon dioxide + Succinic acid + gibberellin A15
gibberellin A15 + Oxygen + Oxoglutaric acid => gibberellin A24 + Carbon dioxide + Water + Succinic acid
gibberellin A24 + Oxoglutaric acid + Oxygen => gibberellin A9 + Succinic acid + 2 Carbon dioxide + Hydrogen Ion
gibberellin A24 + Oxoglutaric acid + Oxygen => Gibberellin A25 + Succinic acid + Carbon dioxide + Hydrogen Ion